MNXR189361: Kynurenate,acceptor:oxygen oxidoreductase (hydroxylating)

Reaction: AH2 + kynurenate + O2 = 7,8-dihydro-7,8-dihydroxykynurenate + A
Not balanced or not checked.
EC numbers: 1.14.99.2 (kynurenine 7,8-hydroxylase)

The same reaction in each source database:
- ModelSEED rxn06380 (Kynurenate,acceptor:oxygen oxidoreductase (hydroxylating); R03441): O2 + Kynurenate + AH2 = 7,8-Dihydro-7,8-dihydroxykynurenate + A
